Hydrolysis: reactions of human microbiome metabolites

Source: MiMeDB, the Microbial Metabolites Database

Reactions (main precursor => main product)
PC(18:0/14:0) => LysoPC(18:0/0:0); enzyme: Lipid droplet phospholipase 1; found in 1 microbe; source RHEA
PC(18:0/18:0) => LysoPC(18:0/0:0); enzyme: Lipid droplet phospholipase 1; found in 1 microbe; source RHEA
PC(18:0/18:1(11Z)) => LysoPC(18:0/0:0); enzyme: Lipid droplet phospholipase 1; found in 1 microbe; source RHEA
PC(18:0/18:1(9Z)) => LysoPC(18:0/0:0); enzyme: Lipid droplet phospholipase 1; found in 1 microbe; source RHEA
PC(18:0/18:4(6Z,9Z,12Z,15Z)) => LysoPC(18:0/0:0); enzyme: Lipid droplet phospholipase 1; found in 1 microbe; source RHEA
PC(18:0/20:3(5Z,8Z,11Z)) => LysoPC(18:0/0:0); enzyme: Lipid droplet phospholipase 1; found in 1 microbe; source RHEA
PC(18:0/20:4(8Z,11Z,14Z,17Z)) => LysoPC(18:0/0:0); enzyme: Lipid droplet phospholipase 1; found in 1 microbe; source RHEA
PC(18:0/22:2(13Z,16Z)) => LysoPC(18:0/0:0); enzyme: Lipid droplet phospholipase 1; found in 1 microbe; source RHEA
PC(18:0/22:4(7Z,10Z,13Z,16Z)) => LysoPC(18:0/0:0); enzyme: Lipid droplet phospholipase 1; found in 1 microbe; source RHEA
PC(18:0/22:5(4Z,7Z,10Z,13Z,16Z)) => LysoPC(18:0/0:0); enzyme: Lipid droplet phospholipase 1; found in 1 microbe; source RHEA
PC(18:0/24:1(15Z)) => LysoPC(18:0/0:0); enzyme: Lipid droplet phospholipase 1; found in 1 microbe; source RHEA
PC(18:3(9Z,12Z,15Z)/16:0) => LysoPC(18:3(9Z,12Z,15Z)/0:0); enzyme: Lipid droplet phospholipase 1; found in 1 microbe; source RHEA
PC(18:3(9Z,12Z,15Z)/18:0) => LysoPC(18:3(9Z,12Z,15Z)/0:0); enzyme: Lipid droplet phospholipase 1; found in 1 microbe; source RHEA
PC(18:3(9Z,12Z,15Z)/18:1(11Z)) => LysoPC(18:3(9Z,12Z,15Z)/0:0); enzyme: Lipid droplet phospholipase 1; found in 1 microbe; source RHEA
PC(18:3(9Z,12Z,15Z)/18:1(9Z)) => LysoPC(18:3(9Z,12Z,15Z)/0:0); enzyme: Lipid droplet phospholipase 1; found in 1 microbe; source RHEA
PC(18:3(9Z,12Z,15Z)/20:2(11Z,14Z)) => LysoPC(18:3(9Z,12Z,15Z)/0:0); enzyme: Lipid droplet phospholipase 1; found in 1 microbe; source RHEA
PC(18:3(9Z,12Z,15Z)/20:3(5Z,8Z,11Z)) => LysoPC(18:3(9Z,12Z,15Z)/0:0); enzyme: Lipid droplet phospholipase 1; found in 1 microbe; source RHEA
PC(18:3(9Z,12Z,15Z)/22:0) => LysoPC(18:3(9Z,12Z,15Z)/0:0); enzyme: Lipid droplet phospholipase 1; found in 1 microbe; source RHEA
PC(18:3(9Z,12Z,15Z)/22:1(13Z)) => LysoPC(18:3(9Z,12Z,15Z)/0:0); enzyme: Lipid droplet phospholipase 1; found in 1 microbe; source RHEA
PC(18:3(9Z,12Z,15Z)/22:2(13Z,16Z)) => LysoPC(18:3(9Z,12Z,15Z)/0:0); enzyme: Lipid droplet phospholipase 1; found in 1 microbe; source RHEA
PC(18:3(9Z,12Z,15Z)/24:1(15Z)) => LysoPC(18:3(9Z,12Z,15Z)/0:0); enzyme: Lipid droplet phospholipase 1; found in 1 microbe; source RHEA
PC(22:6(4Z,7Z,10Z,13Z,16Z,19Z)/14:0) => LysoPC(22:6(4Z,7Z,10Z,13Z,16Z,19Z)/0:0); enzyme: Lipid droplet phospholipase 1; found in 1 microbe; source RHEA
PC(14:1(9Z)/22:2(13Z,16Z)) => Docosadienoate (22:2n6); enzyme: Lipid droplet phospholipase 1; found in 1 microbe; source RHEA
PC(16:1(9Z)/22:2(13Z,16Z)) => Docosadienoate (22:2n6); enzyme: Lipid droplet phospholipase 1; found in 1 microbe; source RHEA
PC(18:1(11Z)/22:2(13Z,16Z)) => Docosadienoate (22:2n6); enzyme: Lipid droplet phospholipase 1; found in 1 microbe; source RHEA
PC(18:1(9Z)/22:2(13Z,16Z)) => Docosadienoate (22:2n6); enzyme: Lipid droplet phospholipase 1; found in 1 microbe; source RHEA
PC(18:2(9Z,12Z)/22:2(13Z,16Z)) => Docosadienoate (22:2n6); enzyme: Lipid droplet phospholipase 1; found in 1 microbe; source RHEA
PC(18:3(6Z,9Z,12Z)/22:2(13Z,16Z)) => Docosadienoate (22:2n6); enzyme: Lipid droplet phospholipase 1; found in 1 microbe; source RHEA
PC(20:0/22:2(13Z,16Z)) => Docosadienoate (22:2n6); enzyme: Lipid droplet phospholipase 1; found in 1 microbe; source RHEA
PC(20:2(11Z,14Z)/22:2(13Z,16Z)) => Docosadienoate (22:2n6); enzyme: Lipid droplet phospholipase 1; found in 1 microbe; source RHEA
PC(14:1(9Z)/22:4(7Z,10Z,13Z,16Z)) => (7Z,10Z,13Z,16Z)-docosatetraenoate; enzyme: Lipid droplet phospholipase 1; found in 1 microbe; source RHEA
PC(16:1(9Z)/22:4(7Z,10Z,13Z,16Z)) => (7Z,10Z,13Z,16Z)-docosatetraenoate; enzyme: Lipid droplet phospholipase 1; found in 1 microbe; source RHEA
PC(18:1(9Z)/22:4(7Z,10Z,13Z,16Z)) => (7Z,10Z,13Z,16Z)-docosatetraenoate; enzyme: Lipid droplet phospholipase 1; found in 1 microbe; source RHEA
PC(20:0/22:4(7Z,10Z,13Z,16Z)) => (7Z,10Z,13Z,16Z)-docosatetraenoate; enzyme: Lipid droplet phospholipase 1; found in 1 microbe; source RHEA
PC(18:1(11Z)/22:4(7Z,10Z,13Z,16Z)) => (7Z,10Z,13Z,16Z)-docosatetraenoate; enzyme: Lipid droplet phospholipase 1; found in 1 microbe; source RHEA
PC(10:0/20:1(13Z)) => 13-Eicosenoic acid; enzyme: Lipid droplet phospholipase 1; found in 1 microbe; source RHEA
PC(12:0/20:1(13Z)) => 13-Eicosenoic acid; enzyme: Lipid droplet phospholipase 1; found in 1 microbe; source RHEA
PC(14:1(11Z)/20:1(13Z)) => 13-Eicosenoic acid; enzyme: Lipid droplet phospholipase 1; found in 1 microbe; source RHEA
PC(14:1(9Z)/20:1(13Z)) => 13-Eicosenoic acid; enzyme: Lipid droplet phospholipase 1; found in 1 microbe; source RHEA
PC(15:0/20:1(13Z)) => 13-Eicosenoic acid; enzyme: Lipid droplet phospholipase 1; found in 1 microbe; source RHEA
PC(15:1(11Z)/20:1(13Z)) => 13-Eicosenoic acid; enzyme: Lipid droplet phospholipase 1; found in 1 microbe; source RHEA
PC(15:1(9Z)/20:1(13Z)) => 13-Eicosenoic acid; enzyme: Lipid droplet phospholipase 1; found in 1 microbe; source RHEA
PC(16:1(11Z)/20:1(13Z)) => 13-Eicosenoic acid; enzyme: Lipid droplet phospholipase 1; found in 1 microbe; source RHEA
PC(16:1(9Z)/20:1(13Z)) => 13-Eicosenoic acid; enzyme: Lipid droplet phospholipase 1; found in 1 microbe; source RHEA
PC(10:0/16:1(11Z)) => 11-hexadecenoic acid; enzyme: Lipid droplet phospholipase 1; found in 1 microbe; source RHEA
PC(12:0/16:1(11Z)) => 11-hexadecenoic acid; enzyme: Lipid droplet phospholipase 1; found in 1 microbe; source RHEA
PC(14:1(11Z)/16:1(11Z)) => 11-hexadecenoic acid; enzyme: Lipid droplet phospholipase 1; found in 1 microbe; source RHEA
PC(14:1(9Z)/16:1(11Z)) => 11-hexadecenoic acid; enzyme: Lipid droplet phospholipase 1; found in 1 microbe; source RHEA
PC(15:0/16:1(11Z)) => 11-hexadecenoic acid; enzyme: Lipid droplet phospholipase 1; found in 1 microbe; source RHEA
PC(15:1(11Z)/16:1(11Z)) => 11-hexadecenoic acid; enzyme: Lipid droplet phospholipase 1; found in 1 microbe; source RHEA
PC(15:1(9Z)/16:1(11Z)) => 11-hexadecenoic acid; enzyme: Lipid droplet phospholipase 1; found in 1 microbe; source RHEA
PC(16:1(11Z)/16:1(11Z)) => 11-hexadecenoic acid; enzyme: Lipid droplet phospholipase 1; found in 1 microbe; source RHEA
PC(16:1(9Z)/16:1(11Z)) => 11-hexadecenoic acid; enzyme: Lipid droplet phospholipase 1; found in 1 microbe; source RHEA
PC(10:0/12:0) => Dodecanoate (N-C12:0); enzyme: Lipid droplet phospholipase 1; found in 1 microbe; source RHEA
PC(12:0/12:0) => Dodecanoate (N-C12:0); enzyme: Lipid droplet phospholipase 1; found in 1 microbe; source RHEA
PC(10:0/18:0) => Octadecanoate (N-C18:0); enzyme: Lipid droplet phospholipase 1; found in 1 microbe; source RHEA
PC(12:0/18:0) => Octadecanoate (N-C18:0); enzyme: Lipid droplet phospholipase 1; found in 1 microbe; source RHEA
PC(14:1(11Z)/18:0) => Octadecanoate (N-C18:0); enzyme: Lipid droplet phospholipase 1; found in 1 microbe; source RHEA
PC(14:1(9Z)/18:0) => Octadecanoate (N-C18:0); enzyme: Lipid droplet phospholipase 1; found in 1 microbe; source RHEA
PC(15:1(11Z)/18:0) => Octadecanoate (N-C18:0); enzyme: Lipid droplet phospholipase 1; found in 1 microbe; source RHEA
PC(15:1(9Z)/18:0) => Octadecanoate (N-C18:0); enzyme: Lipid droplet phospholipase 1; found in 1 microbe; source RHEA
PC(16:1(11Z)/18:0) => Octadecanoate (N-C18:0); enzyme: Lipid droplet phospholipase 1; found in 1 microbe; source RHEA
PC(18:1(11Z)/18:0) => Octadecanoate (N-C18:0); enzyme: Lipid droplet phospholipase 1; found in 1 microbe; source RHEA
PC(18:1(9Z)/18:0) => Octadecanoate (N-C18:0); enzyme: Lipid droplet phospholipase 1; found in 1 microbe; source RHEA
PC(18:2(9Z,12Z)/18:0) => Octadecanoate (N-C18:0); enzyme: Lipid droplet phospholipase 1; found in 1 microbe; source RHEA
PC(18:3(6Z,9Z,12Z)/18:0) => Octadecanoate (N-C18:0); enzyme: Lipid droplet phospholipase 1; found in 1 microbe, among them Saccharomyces cerevisiae; source RHEA
PC(18:4(6Z,9Z,12Z,15Z)/18:0) => Octadecanoate (N-C18:0); enzyme: Lipid droplet phospholipase 1; found in 1 microbe, among them Saccharomyces cerevisiae; source RHEA
PC(20:3(5Z,8Z,11Z)/18:0) => Octadecanoate (N-C18:0); enzyme: Lipid droplet phospholipase 1; found in 1 microbe; source RHEA
PC(20:3(8Z,11Z,14Z)/18:0) => Octadecanoate (N-C18:0); enzyme: Lipid droplet phospholipase 1; found in 1 microbe; source RHEA
PC(22:2(13Z,16Z)/18:0) => Octadecanoate (N-C18:0); enzyme: Lipid droplet phospholipase 1; found in 1 microbe; source RHEA
PC(22:4(7Z,10Z,13Z,16Z)/18:0) => Octadecanoate (N-C18:0); enzyme: Lipid droplet phospholipase 1; found in 1 microbe; source RHEA
PC(24:1(15Z)/18:0) => Octadecanoate (N-C18:0); enzyme: Lipid droplet phospholipase 1; found in 1 microbe; source RHEA
PC(18:2(9Z,12Z)/18:1(9Z)) => Octadecenoate (N-C18:1); enzyme: Lipid droplet phospholipase 1; found in 1 microbe; source RHEA
PC(18:3(6Z,9Z,12Z)/18:1(9Z)) => Octadecenoate (N-C18:1); enzyme: Lipid droplet phospholipase 1; found in 1 microbe; source RHEA
PC(18:4(6Z,9Z,12Z,15Z)/18:1(9Z)) => Octadecenoate (N-C18:1); enzyme: Lipid droplet phospholipase 1; found in 1 microbe; source RHEA
PC(20:2(11Z,14Z)/18:1(9Z)) => Octadecenoate (N-C18:1); enzyme: Lipid droplet phospholipase 1; found in 1 microbe; source RHEA
PC(20:3(5Z,8Z,11Z)/18:1(9Z)) => Octadecenoate (N-C18:1); enzyme: Lipid droplet phospholipase 1; found in 1 microbe; source RHEA
PC(20:3(8Z,11Z,14Z)/18:1(9Z)) => Octadecenoate (N-C18:1); enzyme: Lipid droplet phospholipase 1; found in 1 microbe; source RHEA
PC(20:4(5Z,8Z,11Z,14Z)/18:1(9Z)) => Octadecenoate (N-C18:1); enzyme: Lipid droplet phospholipase 1; found in 1 microbe; source RHEA
PC(20:5(5Z,8Z,11Z,14Z,17Z)/18:1(9Z)) => Octadecenoate (N-C18:1); enzyme: Lipid droplet phospholipase 1; found in 1 microbe; source RHEA